Pathway figure: Main deregulated signaling pathways in PMBCL
Paper: Outcome and pathologic classification of children and adolescents with mediastinal large B-cell lymphoma treated with FAB/LMB96 mature B-NHL therapy. Mary Gerrard, et al. Blood. 2013 Jan 10;121(2):278-285. PMC3544113, Figure 1
Automatic matches of the figure's words to Homo sapiens gene names (unchecked): TNF, STAT6, MAP3K14, SOCS1, JAK2

Caption: Main deregulated signaling pathways in PMBCL. Shown are the main activation cascades of JAK-STAT and NF-κB signaling. Alternative pathway activation exists. Known gene alterations leading to constitutive pathway activity in PMBCL are shown in color. Reprinted from Steidl and Gascoyne by permission of the American Society of Hematology.
